NEGR1
Organism: Homo sapiens
Protein name: Neuronal growth regulator 1

Ligands in cell-cell communication lists:
1. NEGR1 (Neuronal growth regulator 1): listed by CellChatDB v2, ConnectomeDB2025, NicheNet v1, NicheNet v2; NEGR signalling; cell-cell contact; KEGG: hsa04514; PMID 30956130
2. BTN1A1 (Butyrophilin subfamily 1 member A1): listed by Cellinker (via LIANA), LIANA consensus, NicheNet v2
3. ATP1B1 (Sodium/potassium-transporting ATPase subunit beta-1): listed by Cellinker (via LIANA), NicheNet v2
4. KIR2DS3 (Killer cell immunoglobulin-like receptor 2DS3): listed by Cellinker (via LIANA), NicheNet v2
5. LSAMP (Limbic system-associated membrane protein): listed by Cellinker (via LIANA), NicheNet v2
6. NTM (Neurotrimin): listed by Cellinker (via LIANA), NicheNet v2
7. OPCML (Opioid-binding protein/cell adhesion molecule): listed by Cellinker (via LIANA), NicheNet v2
8. FGFR2 (Fibroblast growth factor receptor 2): listed by Cellinker (via LIANA)
9. LIFR (Leukemia inhibitory factor receptor): listed by Cellinker (via LIANA)
10. TNFRSF17 (Tumor necrosis factor receptor superfamily member 17): listed by Cellinker (via LIANA)